References for The Phage Shock Protein (Psp) Family (TC 9.B.100)

Karlinsey, J.E., M.E. Maguire, L.A. Becker, M.L. Crouch, and F.C. Fang. (2010). The phage shock protein PspA facilitates divalent metal transport and is required for virulence of Salmonella enterica sv. Typhimurium. Mol. Microbiol. 78: 669-685.